Curated chemical-gene interactions, Comparative Toxicogenomics Database
Organism: Rattus norvegicus

Interactions in context:
- the compound inhibits the reaction [Tobacco Smoke Pollution results in increased expression of CCN2 mRNA] (PMID 15994428)

Compound: alpha-Fetoproteins (MeSH D000509)
